Biosynthetic pathway from campesterol to campestanol
Brassinosteroid Deficiency Due to Truncated Steroid 5α-Reductase Causes Dwarfism in the lk Mutant of Pea. Takahito Nomura, et al. Plant Physiol. 2004 Aug;135(4):2220-2229. PMC520792, F4
